# TRAV24
Organism: Homo sapiens
Identifier: A0A0B4J272
Protein name: T cell receptor alpha variable 24

Regulation collected from pathway and interaction resources:
FOXP3 (Forkhead box protein P3) regulates transcription of TRAV24 [HTRIdb; PMID 20554955]

Intercellular roles and location: plasma membrane, receptor